Organism: Homo sapiens

Regulation collected from pathway and interaction resources:
1. FGFR1 (Fibroblast growth factor receptor 1) inhibits (majority of sources) or activates [this gene product] [ACSN, BioGRID, HINT, HPRD, KEGG, Lit-BM-17, PhosphoPoint, PhosphoSite, SIGNOR, SPIKE, SignaLink3, Sparser, Wang; PMID 11274345, 11447289, 11777939, 11997436, 12040186, 14585353, 15173823, 15567848, 15574420, 16488589, 17496910, 19568798, 6321473, 10629055, 11877385, 10464310, 11090629, 21765395, 9660748, 9632781, 25394172, 9182757, 16189514, 23331499]
2. EGFR (Epidermal growth factor receptor) inhibits [this gene product] [ACSN, NetPath, SPIKE; PMID 11274345, 11447289, 11777939, 11997436, 12040186, 14585353, 15173823, 15567848, 15574420, 16488589, 17496910, 19568798, 6321473, 12974390]
3. FGFR2 (Fibroblast growth factor receptor 2) inhibits (majority of sources) or activates [this gene product] [ACSN, Cui2007, SIGNOR, Wang; PMID 11274345, 11447289, 11777939, 11997436, 12040186, 14585353, 15173823, 15567848, 15574420, 16488589, 17496910, 19568798, 6321473, 9182757]
4. FGFR4 (Fibroblast growth factor receptor 4) inhibits (majority of sources) or activates [this gene product] [ACSN, SIGNOR, Wang; PMID 11274345, 11447289, 11777939, 11997436, 12040186, 14585353, 15173823, 15567848, 15574420, 16488589, 17496910, 19568798, 6321473, 9182757]
5. FGFR3 (Fibroblast growth factor receptor 3) inhibits [this gene product] [ACSN, Wang; PMID 11274345, 11447289, 11777939, 11997436, 12040186, 14585353, 15173823, 15567848, 15574420, 16488589, 17496910, 19568798, 6321473]
6. PTPN11 (Tyrosine-protein phosphatase non-receptor type 11) activates [this gene product] [HINT, HPRD, HPRD-phos, IntAct, Lit-BM-17, MPPI, NetPath, SPIKE, Wang; PMID 10650943, 29997244, 9632781, 11447289, 11360177, 25159185, 12974390, 16189514]
7. RET (Proto-oncogene tyrosine-protein kinase receptor Ret) activates [this gene product] [HPRD, PhosphoPoint, SIGNOR, SPIKE, SignaLink3, Wang; PMID 11360177, 16189514, 11390647, 23331499]
8. SPRY2 (Protein sprouty homolog 2) inhibits [this gene product] [ACSN, Wang; PMID 11447289, 11997436, 15173823, 17496910]
9. NTRK1 (High affinity nerve growth factor receptor) activates [this gene product] [HPRD, KEGG, Lit-BM-17, PhosphoPoint, SIGNOR, SignaLink3, Wang; PMID 10092678, 21071413, 23331499]
10. CBL (E3 ubiquitin-protein ligase CBL) inhibits [this gene product] [BioGRID, Cui2007, HPRD, SIGNOR, Wang; PMID 20038681, 11997436]
11. MAPK1 (Mitogen-activated protein kinase 1) inhibits [this gene product] [HINT, HPRD, HuRI, PhosphoPoint, SPIKE, Wang; PMID 12974390, 12419216]
12. NTRK2 (BDNF/NT-3 growth factors receptor) activates [this gene product] [HINT, Wang; PMID 10092678, 24470253]
13. SRC (Proto-oncogene tyrosine-protein kinase Src) inhibits [this gene product] [HPRD, PhosphoPoint, REACH, Sparser, Wang; PMID 10092678, 34714516]
14. DDR1 (Epithelial discoidin domain-containing receptor 1) acts on [this gene product] [HPRD, PhosphoPoint; PMID 10783152]
15. INSR (Insulin receptor) activates [this gene product] [HPRD, PhosphoPoint, SIGNOR, Wang; PMID 10650943]
16. KDR (Vascular endothelial growth factor receptor 2) acts on [this gene product] [HPRD, PhosphoPoint; PMID 12154000]
17. PAK1 (Serine/threonine-protein kinase PAK 1) acts on [this gene product] [HPRD, PhosphoPoint; PMID 12154000]
18. PRKCI (Protein kinase C iota type) acts on [this gene product] [HPRD, Lit-BM-17, PhosphoPoint; PMID 10383403]
19. PRKCZ (Protein kinase C zeta type) acts on [this gene product] [HPRD, PhosphoPoint; PMID 10383403]
20. Signalling regulators without a cited paper, each activates [this gene product]: BDNF, NGF, NTF3, NTF4, NTRK3 [Wang]; FLG [KEGG]
21. Signalling regulators without a cited paper, each inhibits [this gene product]: MAP2K1 [Cui2007, Wang]; MAPK3 [Wang]
22. AR (Androgen receptor) regulates transcription of [this gene product] [HTRIdb; PMID 20610535]
23. FOXP3 (Forkhead box protein P3) regulates transcription of [this gene product] [HTRIdb; PMID 20554955]
24. hsa-miR-1-3p targets the mRNA of [this gene product] [miRTarBase; PMID 23939491]
25. hsa-miR-4653-3p targets the mRNA of [this gene product] [miRTarBase; PMID 27533459]
26. Phosphorylation at Tyr196 by FGFR1 [KEA, Sparser; PMID 9632781, 25394172]
27. Phosphorylation at Tyr306 by FGFR1 [KEA; PMID 9632781]
28. Phosphorylation at Tyr349 by FGFR1 [KEA; PMID 9632781]
29. Phosphorylation at Tyr392 by FGFR1 [KEA; PMID 9632781]
30. Dephosphorylation at Tyr436 by PTPN11 [HPRD; PMID 9632781]
31. Phosphorylation at Tyr436 by FGFR1 [KEA; PMID 9632781]
32. Binding partners, no direction known: CRK [HPRD, KEGG, Wang; PMID 10092678, 12154000]; GAB1 [HPRD, Wang; PMID 11353842]; SOS1 [HPRD, Wang; PMID 9182757]

Intercellular roles and location: intracellular
SIGNOR pathways: Luminal Breast Cancer
NetPath pathways: Brain-derived neurotrophic factor (BDNF); Epidermal growth factor receptor (EGFR); Fibroblast growth factor-1 (FGF1)
SignaLink pathways: Receptor tyrosine kinase

Target: FRS2
Identifier: Q8WU20
Protein name: Fibroblast growth factor receptor substrate 2